SNORD115-43 (Homo sapiens): relations recorded in Comparative Toxicogenomics Database

SNORD115-43 is affected by valproic acid [PMID 29154799].